Curated chemical-gene interactions, Comparative Toxicogenomics Database
Organism: Homo sapiens

The compound results in increased expression of mRNA:
- IL10, IL6, TG, TPO (PMID 38135142)
- CDKN1A (PMID 28318508)
- CYP3A4 (PMID 27506419)

The compound metabolite results in increased expression of mRNA:
- CASP3, CDKN1A, GADD45A, TP53 (PMID 28318508)
- CYP3A4 (PMID 27506419)

The compound metabolite results in decreased expression of mRNA:
- BCL2, CCND1, CDK2, CDK6 (PMID 28318508)

The compound results in decreased expression of mRNA:
- CCND1, CDK2, CDK4, GADD45A (PMID 28318508)

The compound metabolite results in increased activity of protein:
- PPARA, PPARG (PMID 27506419)
- CASP3 (PMID 28318508)

The compound results in increased expression of protein:
- IL10, TG, TPO (PMID 38135142)

The compound metabolite affects the expression of mRNA:
- CDK4, CDKN1B (PMID 28318508)

The compound metabolite binds to protein:
- PPARG (PMID 25314719)

The compound results in increased activity of protein:
- PPARG (PMID 27506419)

Interactions in context:
- the compound inhibits the reaction [[Dexamethasone co-treated with Rosiglitazone co-treated with 1-Methyl-3-isobutylxanthine co-treated with INS protein] results in increased expression of and results in increased secretion of ADIPOQ protein] (PMID 29782964)
- [1-Methyl-3-isobutylxanthine co-treated with INS protein co-treated with the compound] results in increased expression of FABP4 mRNA (PMID 28437481)
- IL10 protein promotes the reaction [the compound results in increased expression of TG mRNA] (PMID 38135142)
- IL10 protein promotes the reaction [the compound results in increased expression of TPO mRNA] (PMID 38135142)
- [1-Methyl-3-isobutylxanthine co-treated with INS protein co-treated with the compound] results in increased expression of LPL mRNA (PMID 28437481)
- the compound binds to and results in increased activity of NR1I2 protein (PMID 27506419)
- the compound inhibits the reaction [Rifaximin results in increased activity of NR1I2 protein] (PMID 27506419)
- the compound metabolite binds to and results in increased activity of NR1I2 protein (PMID 27506419)
- [Industrial Waste results in increased abundance of the compound] which results in decreased expression of THRA mRNA (PMID 31454572)

Effects on cell and tissue processes:
- the compound metabolite results in increased apoptotic process, in Human Umbilical Vein Endothelial Cells (PMID 28318508)
- the compound results in increased apoptotic process, in Human Umbilical Vein Endothelial Cells (PMID 28318508)
- the compound metabolite results in decreased cellular metabolic process, in Human Umbilical Vein Endothelial Cells (PMID 28318508)
- [1-Methyl-3-isobutylxanthine co-treated with INS protein co-treated with the compound] results in increased fat cell differentiation, in 3T3-L1 Cells (PMID 28437481)
- [[1-Methyl-3-isobutylxanthine co-treated with INS protein co-treated with the compound] results in increased fat cell differentiation] which results in increased lipid droplet formation, in 3T3-L1 Cells (PMID 28437481)
- [the compound metabolite results in increased negative regulation of mitotic cell cycle] which results in increased G0 to G1 transition, in Human Umbilical Vein Endothelial Cells (PMID 28318508)
- [the compound results in increased negative regulation of mitotic cell cycle] which results in increased G2/M transition of mitotic cell cycle, in Human Umbilical Vein Endothelial Cells (PMID 28318508)
- the compound affects hormone metabolic process, in Serum (PMID 23333513)
- [1-Methyl-3-isobutylxanthine co-treated with INS protein co-treated with the compound] results in increased lipid droplet formation, in 3T3-L1 Cells (PMID 28437481)
- [the compound metabolite results in increased negative regulation of mitotic cell cycle] which results in decreased mitotic S phase, in Human Umbilical Vein Endothelial Cells (PMID 28318508)
- [the compound results in increased negative regulation of mitotic cell cycle] which results in decreased mitotic S phase, in Human Umbilical Vein Endothelial Cells (PMID 28318508)
- the compound metabolite results in increased negative regulation of mitotic cell cycle, in Human Umbilical Vein Endothelial Cells (PMID 28318508)
- the compound results in increased negative regulation of mitotic cell cycle, in Human Umbilical Vein Endothelial Cells (PMID 28318508)
- the compound metabolite affects regulation of mitochondrial membrane potential, in Human Umbilical Vein Endothelial Cells (PMID 28318508)

Compound: bis(2-ethylhexyl) 2,3,4,5-tetrabromophthalate (MeSH C576262)
